Advances in cGAS-STING Signaling Pathway and Diseases
Advances in cGAS-STING Signaling Pathway and Diseases. Yuting Yang, et al. Front Cell Dev Biol. 2022;10:800393. PMC8851069, F1

The activation of cGAS-STING signaling pathway. Foreign DNA and RNA in cytoplasm could be sensed by cGAS, which sub-sequently facilitates the synthesis of cyclic GMP-AMP (cGAMP) by binding with GTP and ATP. The integration of cGAMP and STING induces STING activation. STING is then switched from the endoplasmic reticulum (ER) to perinuclear endosomes assisted by the Golgi apparatus. STING signaling can sense and response to foreign DNA and RNA in cytoplasm. The STIGN-TBK1 compound triggers innate immune response via phosphorylating IRF3 or NF-kB.
